Slc52a3 (MGI:MGI:1916948)
GO-CAM causal activity model. Organism: Mus musculus.

Annotated activities:
- Slc52a3 acts causally upstream of or within cellular response to heat [direct assay: PMID 18755693]
- Slc52a3 has protein binding; input Trip13 [physical interaction: PMID 11591653]